A drug group

Class:
Neuropsychiatric agent
DG03199  Antiepileptic agent
DG01569  AMPA receptor antagonist
Metabolizing enzyme substrate
DG01633  CYP3A/CYP3A4 substrate

Name of this drug group: Perampanel
KEGG drug group DG01901

Members:
D08964  Perampanel (JAN/USAN)
D10780  Perampanel hydrate (JAN)  <JP/US>

Comment:
ATC code: N03AX22
